EC 1.1.3.6: cholesterol oxidase (BRENDA) (part 11 of 11)
Reaction: cholesterol + O2 = cholest-5-en-3-one + H2O2

Names used:
- 3beta-hydroxysteroid: oxygen oxidoreductase; Streptomyces sp. [Niwas 2014]
- 3beta-hydroxysterol oxidase; Rhodococcus rhodochrous, Arthrobacter sp., Rhodococcus erythropolis, Streptomyces sp., Rhodococcus equi, Schizophyllum commune, Brevibacterium sterolicum, Mycobacterium sp., Nocardia rhodochrous, Nocardia erythropolis, Pseudomonas spp., Streptomyces violascens, uncultured Gammaproteobacteria bacterium, Streptoverticillum cholesterolicum [Aparicio 2008, Pollegioni 2009]
- BsChOx; Brevibacterium sterolicum [Vrielink 2009]
- CgChoA; Chryseobacterium gleum [Reiss 2014]
- CHO; Streptomyces parvus, Mycolicibacterium neoaurum, Rhodococcus sp. [Praveen 2011, Yao 2013, Kaur 2015, Shao 2015]
- CHO-U; gamma proteobacterium Y-134 [Isobe 2003b]
- ChO3; Pimelobacter simplex [Qin 2017a]
- ChoA; Chryseobacterium gleum, Streptomyces sp. SA-COO [Reiss 2014, Fazaeli 2018]
- choBb; Brevibacterium sp. DGCDC-82 [Wang 2007]
- CHOD; Mycobacterium tuberculosis [Brzostek 2007, Doukyu 2009, Klink 2013, Szulc-Kielbik 2020, Szulc-Kielbik 2019]
- ChoG (a class II cholesterol oxidase); Rhodococcus sp. [Fernandez de Las Heras 2011]
- ChoL (a fragment of a cholesterol oxidase); Streptomyces virginiae [Li 2010]
- cholesterol oxidase; Streptomyces hygroscopicus, Brevibacterium sterolicum, Arthrobacter sp., Mycobacterium sp., Nocardia rhodochrous, Nocardia erythropolis, Rhodococcus equi, Schizophyllum commune, Pseudomonas spp., Streptomyces violascens, uncultured Gammaproteobacteria bacterium, Streptoverticillum cholesterolicum [Vrielink 2009, Pollegioni 2009]
- cholesterol oxidase I; Brevibacterium sterolicum [Fujishiro 2002]
- cholesterol oxidase II; Brevibacterium sterolicum [Fujishiro 2002]
- CHOLOX (belongs to the type II cholesterol oxidases); Chromobacterium sp. [Sagermann 2010]
- choM; Mycolicibacterium neoaurum [Shao 2015]
- ChoM1; Mycolicibacterium neoaurum [Yao 2013, Shao 2015]
- ChoM2; Mycolicibacterium neoaurum [Yao 2013, Shao 2015]
- choP; Pseudomonas aeruginosa [Doukyu 2015]
- ChoRI; Rhodococcus erythropolis [Doukyu 2020]
- ChoRII; Rhodococcus erythropolis [Doukyu 2020]
- ChoS; Burkholderia cepacia [Aunpad 2002]
- ChOx; Brevibacterium sterolicum, Pseudomonas sp., Streptomyces sp., Arthrobacter sp., Mycobacterium sp., Nocardia rhodochrous, Nocardia erythropolis, Rhodococcus equi, Schizophyllum commune, Pseudomonas spp., Streptomyces violascens, uncultured Gammaproteobacteria bacterium, Streptoverticillum cholesterolicum, Pseudomonas fluorescens, Enterococcus hirae, Rhodococcus sp., Streptomyces sp. SA-COO [Basu 2006, Singh 2007, Bhattacharyya 2007, Parra 2007a, Pollegioni 2009, Saxena 2010, Kojima 2013, Yehia 2015, Kasabe 2015, Harb 2017, Yu 2017, Parra 2007b]
- CO; Brevibacterium sterolicum [Caldinelli 2005]
- CO1; Bacillus sp. (in: Bacteria) [Rhee 2002]
- COase; Chromobacterium sp. DS-1 [Chernov 2017]
- COD; Brevibacterium sp., Bordetella sp., Streptomyces sp., Streptomyces sp. NCIM 5500 [Xin 2011, Lin 2010, Niwas 2013, Liu 2014, Niwas 2014, Pathak 2015]
- COD-B; Bordetella sp. [Liu 2014]
- COX; Bacillus subtilis [Kumari 2016]
- HCEO-forming enzyme; Pseudomonas aeruginosa [Doukyu 2015]
- HMPREF0204_11499; Chryseobacterium gleum [Reiss 2014]
- PimE; Streptomyces natalensis, Streptomyces sp. [Nesbitt 2007, Mendes 2007, Aparicio 2008, Doukyu 2009]
- ShChOx; Streptomyces hygroscopicus [Vrielink 2009]
- type I ChOx; Streptomyces sp. [Kojima 2013]

References:
[Aunpad 2002] Aunpad, R.; Muench, S.P.; Baker, P.J.; Sedelnikova, S.; Panbangred, W.; Doukyu, N.; Aono, R.; Rice, D.W. Crystallization and preliminary X-ray crystallographic studies on the class II cholesterol oxidase from Burkholderia cepacia containing bound flavin (2002), Acta Crystallogr. Sect. D, 58, 2182-2183.
[Rhee 2002] Rhee, C.H.; Kim, K.P.; Park, H.D. Two novel extracellular cholesterol oxidases of Bacillus sp. isolated from fermented flatfish (2002), Biotechnol. Lett., 24, 1385-1389.
[Fujishiro 2002] Fujishiro, K.; Uchida, H.; Shimokawa, K.; Nakano, M.; Sano, F.; Ohta, T.; Kayahara, N.; Aisaka, K.; Uwajima, T. Purification and properties of a new Brevibacterium sterolicum cholesterol oxidase produced by E. coli MM294/pnH10 (2002), FEMS Microbiol. Lett., 215, 243-248.
[Isobe 2003b] Isobe, K.; Mori, N.; Wakao, N. The second cholesterol oxidase produced by gamma-Proteobacterium Y-134 (2003), J. Biosci. Bioeng., 96, 257-261.
[Basu 2006] Basu, A.K.; Chattopadhyay, P.; Roychoudhuri, U.; Chakraborty, R. Development of cholesterol biosensor based on immobilized cholesterol esterase and cholesterol oxidase on oxygen electrode for the determination of total cholesterol in food samples (2006), Bioelectrochemistry, 70, 375-379.
[Caldinelli 2005] Caldinelli, L.; Iametti, S.; Barbiroli, A.; Bonomi, F.; Fessas, D.; Molla, G.; Pilone, M.S.; Pollegioni, L. Dissecting the structural determinants of the stability of cholesterol oxidase containing covalently bound flavin (2005), J. Biol. Chem., 280, 22572-22581.
[Singh 2007] Singh, S.; Singhal, R.; Malhotra, B.D. Immobilization of cholesterol esterase and cholesterol oxidase onto sol-gel films for application to cholesterol biosensor (2007), Anal. Chim. Acta, 582, 335-343.
[Wang 2007] Wang, L.; Wang, W. Coenzyme precursor-assisted expression of a cholesterol oxidase from Brevibacterium sp. in Escherichia coli (2007), Biotechnol. Lett., 29, 761-766.
[Nesbitt 2007] Nesbitt, N.M.; Sampson, N.S. Antifungal tradecraft by cholesterol oxidase (2007), Chem. Biol., 14, 238-241.
[Mendes 2007] Mendes, M.V.; Recio, E.; Anton, N.; Guerra, S.M.; Santos-Aberturas, J.; Martin, J.F.; Aparicio, J.F. Cholesterol oxidases act as signaling proteins for the biosynthesis of the polyene macrolide pimaricin (2007), Chem. Biol., 14, 279-290.
[Brzostek 2007] Brzostek, A.; Dziadek, B.; Rumijowska-Galewicz, A.; Pawelczyk, J.; Dziadek, J. Cholesterol oxidase is required for virulence of Mycobacterium tuberculosis (2007), FEMS Microbiol. Lett., 275, 106-112.
[Bhattacharyya 2007] Bhattacharyya, S.; Stankovich, M.T.; Truhlar, D.G.; Gao, J. Combined quantum mechanical and molecular mechanical simulations of one- and two-electron reduction potentials of flavin cofactor in water, medium-chain acyl-CoA dehydrogenase, and cholesterol oxidase (2007), J. Phys. Chem. A, 111, 5729-5742.
[Aparicio 2008] Aparicio, J.F.; Martin, J.F. Microbial cholesterol oxidases: bioconversion enzymes or signal proteins? (2008), Mol. Biosyst., 4, 804-809.
[Parra 2007a] Parra, A.; Casero, E.; Pariente, F.; Vazquez, L.; Lorenzo, E. Cholesterol oxidase modified gold electrodes as bioanalytical devices (2007), Sens. Actuators B Chem., B124, 30-37.
[Vrielink 2009] Vrielink, A.; Ghisla, S. Cholesterol oxidase: biochemistry and structural features (2009), FEBS J., 276, 6826-6843.
[Pollegioni 2009] Pollegioni, L.; Piubelli, L.; Molla, G. Cholesterol oxidase: biotechnological applications (2009), FEBS J., 276, 6857-6870.
[Saxena 2010] Saxena, U.; Goswami, P. Silk mat as bio-matrix for the immobilization of cholesterol oxidase (2010), Appl. Biochem. Biotechnol., 162, 1122-1131.
[Doukyu 2009] Doukyu, N. Characteristics and biotechnological applications of microbial cholesterol oxidases (2009), Appl. Microbiol. Biotechnol., 83, 825-837.
[Li 2010] Li, B.; Wang, W.; Wang, F.; Wei, D. Cholesterol oxidase ChoL is a critical enzyme that catalyzes the conversion of diosgenin to 4-ene-3-keto steroids in Streptomyces virginiae IBL-14 (2010), Appl. Microbiol. Biotechnol., 85, 1831-1838.
[Sagermann 2010] Sagermann, M.; Ohtaki, A.; Newton, K.; Doukyu, N. Structural characterization of the organic solvent-stable cholesterol oxidase from Chromobacterium sp. DS-1 (2010), J. Struct. Biol., 170, 32-40.
[Fernandez de Las Heras 2011] Fernandez de Las Heras, L.; Mascaraque, V.; Garcia Fernandez, E.; Navarro-Llorens, J.M.; Perera, J.; Drzyzga, O. ChoG is the main inducible extracellular cholesterol oxidase of Rhodococcus sp. strain CECT3014 (2011), Microbiol. Res., 166, 403-418.
[Xin 2011] Xin, Y.; Yang, H.; Xia, X.; Zhang, L.; Zhang, Y.; Tong, Y.; Chen, Y.; Wang, W. Expression and comparison of recombinant cholesterol oxidases (COD) in Escherichia coli with native cholesterol oxidase expressed in Brevibacterium sp (2011), Afr. J. Biotechnol., 10, 14968-14976.
[Praveen 2011] Praveen, V.; Srivastava, A.; Tripathi, C.K. Purification and characterization of the enzyme cholesterol oxidase from a new isolate of Streptomyces sp. (2011), Appl. Biochem. Biotechnol., 165, 1414-1426.
[Kojima 2013] Kojima, K.; Kobayashi, T.; Tsugawa, W.; Ferri, S.; Sode, K. Mutational analysis of the oxygen-binding site of cholesterol oxidase and its impact on dye-mediated dehydrogenase activity (2013), J. Mol. Catal. B, 88, 41-46.
[Yao 2013] Yao, K.; Wang, F.; Zhang, H.; Wei, D. Identification and engineering of cholesterol oxidases involved in the initial step of sterols catabolism in Mycobacterium neoaurum (2013), Metab. Eng., 15, 75-87.
[Lin 2010] Lin, Y.; Fu, J.; Song, X. Purification and characterization of an extracellular cholesterol oxidase from a Bordetella species (2010), Process Biochem., 45, 1563-1569.
[Niwas 2013] Niwas, R.; Singh, V.; Singh, R.; Tripathi, D.; Tripathi, C.K. Production, purification and characterization of cholesterol oxidase from a newly isolated Streptomyces sp. (2013), World J. Microbiol. Biotechnol., 29, 2077-2085.
[Kumari 2016] Kumari, L.; Kanwar, S.S. Purification and characterization of an extracellular cholesterol oxidase of Bacillus subtilis isolated from Tiger excreta (2016), Appl. Biochem. Biotechnol., 178, 353-367 .
[Reiss 2014] Reiss, R.; Faccio, G.; Thoeny-Meyer, L.; Richter, M. Cloning, expression and biochemical characterization of the cholesterol oxidase CgChoA from Chryseobacterium gleum (2014), BMC Biotechnol., 14, 46 .
[Yehia 2015] Yehia, H.M.; Hassanein, W.A.; Ibraheim, S.M. Purification and characterisation of the extracellular cholesterol oxidase enzyme from Enterococcus hirae (2015), BMC Microbiol., 15, 178 .
[Liu 2014] Liu, J.; Xian, G.; Li, M.; Zhang, Y.; Yang, M.; Yu, Y.; Lv, H.; Xuan, S.; Lin, Y.; Gao, L. Cholesterol oxidase from Bordetella species promotes irreversible cell apoptosis in lung adenocarcinoma by cholesterol oxidation (2014), Cell Death Dis., 5, e1372 .
[Kaur 2015] Kaur, S.; Kaur, H.; Prasad, B.; Prasher, M. Production and optimization of cholesterol oxidase from Rhodococcus species (2015), Int. J. Pharm. Pharm. Sci., 7, 265-268 .
[Niwas 2014] Niwas, R.; Singh, V.; Singh, R.; Pant, G.; Mitra, K.; Tripathi, C.K. Cholesterol oxidase production from entrapped cells of Streptomyces sp. (2014), J. Basic Microbiol., 54, 1233-1239 .
[Doukyu 2015] Doukyu, N.; Nihei, S. Cholesterol oxidase with high catalytic activity from Pseudomonas aeruginosa Screening, molecular genetic analysis, expression and characterization (2015), J. Biosci. Bioeng., 120, 24-30 .
[Shao 2015] Shao, M.; Rao, Z.; Zhang, X.; Xu, M.; Yang, T.; Li, H.; Xu, Z.; Yang, S. Bioconversion of cholesterol to 4-cholesten-3-one by recombinant Bacillus subtilis expressing choM gene encoding cholesterol oxidase from Mycobacterium neoaurum JC-12 (2015), J. Chem. Technol. Biotechnol., 90, 1811-1820 .
[Pathak 2015] Pathak, L.; Singh, V.; Niwas, R.; Osama, K.; Khan, S.; Haque, S.; Tripathi, C.K.; Mishra, B.N. Artificial intelligence versus statistical modeling and optimization of cholesterol oxidase production by using Streptomyces sp. (2015), PLoS ONE, 10, e0137268 .
[Klink 2013] Klink, M.; Brzezinska, M.; Szulc, I.; Brzostek, A.; Kielbik, M.; Sulowska, Z.; Dziadek, J. Cholesterol oxidase is indispensable in the pathogenesis of Mycobacterium tuberculosis (2013), PLoS ONE, 8, e73333 .
[Kasabe 2015] Kasabe, P.J.; Mali, G.T.; Dandge, P.B. Assessment of alkaline cholesterol oxidase purified from Rhodococcus sp. PKPD-CL for its halo tolerance, detergent and organic solvent stability (2015), Protein Expr. Purif., 116, 30-41 .
[Fazaeli 2018] Fazaeli, A.; Golestani, A.; Lakzaei, M.; Rasi Varaei, S.S.; Aminian, M. Expression optimization of recombinant cholesterol oxidase in Escherichia coli and its purification and characterization (2018), AMB Express, 8, 183 .
[Szulc-Kielbik 2020] Szulc-Kielbik, I.; Brzostek, A.; Gatkowska, J.; Kielbik, M.; Klink, M. Determination of in vitro and in vivo immune response to recombinant cholesterol oxidase from Mycobacterium tuberculosis (2020), Immunol. Lett., 228, 103-111 .
[Chernov 2017] Chernov, K.G.; Neuvonen, M.; Brock, I.; Ikonen, E.; Verkhusha, V.V. Introducing inducible fluorescent split cholesterol oxidase to mammalian cells (2017), J. Biol. Chem., 292, 8811-8822 .
[Szulc-Kielbik 2019] Szulc-Kielbik, I.; Kielbik, M.; Przygodzka, P.; Brzostek, A.; Dziadek, J.; Klink, M. Mycobacterium tuberculosis requires cholesterol oxidase to disrupt TLR2 signalling in human macrophages (2019), Mediators Inflamm., 2019, 2373791 .
[Doukyu 2020] Doukyu, N.; Ishikawa, M. Cholesterol oxidase from Rhodococcus erythropolis with high specificity toward beta-cholestanol and pytosterols (2020), PLoS ONE, 15, e0241126 .
[Qin 2017a] Qin, H.M.; Wang, J.W.; Guo, Q.; Li, S.; Xu, P.; Zhu, Z.; Sun, D.; Lu, F. Refolding of a novel cholesterol oxidase from Pimelobacter simplex reveals dehydrogenation activity (2017), Protein Expr. Purif., 139, 1-7 .
[Harb 2017] Harb, L.H.; Arooj, M.; Vrielink, A.; Mancera, R.L. Computational site-directed mutagenesis studies of the role of the hydrophobic triad on substrate binding in cholesterol oxidase (2017), Proteins, 85, 1645-1655 .
[Yu 2017] Yu, L.J.; Golden, E.; Chen, N.; Zhao, Y.; Vrielink, A.; Karton, A. Computational insights for the hydride transfer and distinctive roles of key residues in cholesterol oxidase (2017), Sci. Rep., 7, 17265 .
[Parra 2007b] Parra, A.; Casero, E.; Pariente, F.; Vazquez, L.; Lorenzo, E. Cholesterol oxidase modified gold electrodes as bioanalytical devices (2007), Sens. Actuators B Chem., B124, 30-37 .